Possible Homo sapiens genes, matched automatically to the figure's text: SMO, ABCA2, ABCA3

Caption: Possible mechanism of drug resistance related to miR-326 in pediatric acute lymphoblastic leukemia (pALL) leukemic cells. Smo gene targeted by miR-326 may regulate the stemness-related target genes of Hh pathway. It may contribute to leukemic cells survival and, subsequently, overexpression of the drug resistance gene, ABCA3, followed by efflux of the prescribed chemotherapy drugs. In addition, it is likely that miR-326 completes its role in drug resistance through the regulation of ABCA2 transporter. Black arrow, stimulation; red blunt-ended arrow, direct inhibition; dashed arrow, unconfirmed indirect effect; hh, protein ligand; pALL, pediatric acute lymphoblastic leukemia.
Paper: The Hedgehog signal transducer Smoothened and microRNA-326: pathogenesis and regulation of drug resistance in pediatric B-cell acute lymphoblastic leukemia. Zahra Sheybani, et al. Cancer Manag Res. 2019;11:7621-7630. PMC6698603, F6
Pathway figure: Possible mechanism of drug resistance related to miR-326 in pediatric acute lymphoblastic leukemia (pALL) leukemic cells
